# HTCS_Ara-2 regulon

Organism: Bacteroides plebeius DSM 17135
Source: RegPrecise 3
Regulator type: Transcription factor
Regulation mode: activator (repressor)
Size: 6 genes in 2 operons
Method: comparative genomics reconstruction; positions are relative to the first gene's start codon

Regulated operons:
- BVU_0840-susC_Ara-6-susC_Ara-6-BVU_0843-bgaL. Site: TGAATGATTT-(12)-TGCATGATGT at -107 (score 9.1). Genes: BVU_0840 (BACPLE_00181): Conserved hypothetical protein, presumably involved in arabinogalactan utilization; susC_Ara-6 (BACPLE_00180): TonB-dependent outer membrane transporter of arabinan oligosaccharides; susC_Ara-6 (BACPLE_00179): Outer membrane polysaccharide binding protein for arabinan oligosaccharides; BVU_0843 (BACPLE_00178): Predicted endo-beta-1,6-galactanase; bgaL (BACPLE_00177): Beta-galactosidase.
- HTCS_Ara-2. Site: TGTATGATTT-(12)-TTCAATAAAT at -56 (score 6.8). Genes: HTCS_Ara-2 (BACPLE_00182): Arabinan utilization hybrid two-component system, HTH AraC family.

Biological process: Arabinan utilization
Effector: Pectic galactan
Regulator family: [Other]
Regulator locus tag: BACPLE_00182
Regulog: HTCS_Ara-2 - Bacteroidaceae
